Pathway figure: Hierarchical scaffolding by caveolin-1 and IQGAP1
Paper: Hierarchical scaffolding of an ERK1/2 activation pathway. Susanne Vetterkind, et al. Cell Commun Signal. 2013;11:65-65. PMC3846746, F9
Text mining of the figure suggests these Homo sapiens genes: ACTA1, ACTA2, ACTB, ACTC1, ACTG1, ACTG2, PRRT2, PRKCA, PRKCB, PRKCD, PRKCE, PRKCG, PRKCH, PRKCI, PRKCQ, PRKCZ, PRKD3, CAV1, KRAS, HRAS, NRAS, ZHX2, ARAF, BRAF, RAF1, MAP2K7, MAP2K1, MAP2K2, MAPK3, MAPK1, IQGAP1

Caption: Model for hierarchical scaffolding by caveolin-1 and IQGAP1. (A) We suggest a model in which an upstream signaling module, associated with caveolin-1 and consisting of PKC, Ras, and C-Raf, is linked via Raf heterodimerization to a downstream signaling module, scaffolded by IQGAP1 and consisting of B-Raf, MEK and ERK. (B) Knock down of caveolin-1 prevents activation of actin-associated ERK1/2 by PKC, but does not interfere with actin association of ERK1/2. (C) Knock down of IQGAP1 disconnects ERK1/2 from actin.
